Text mining of the figure suggests these Homo sapiens genes: ZBP1, CGAS, DDX41, TBK1, IRF3

Caption: The STING signaling pathway. Cytosolic DNA is primarily sensed by cyclic-GMP-AMP synthase (cGAS), which generates cyclic GMP-AMP (cGAMP) from guanosine triphosphate (GTP) and adenosine triphosphate (ATP). cGAMP functions as a second messenger that binds to and activates STING, resulting in its trafficking from the ER to the Golgi and on to perinuclear endosomes where it mediates subsequent signaling via phosphorylation of tank-binding kinase 1 (TBK1), IRF3, and NF-κB, which induce transcription of type I IFNs and other inflammatory genes. DDX41, ZBP1, DNA-PK, and IFI16 can also act as sensors of cytosolic DNA with similar downsream effects on STING.
Paper: STING, DCs and the link between innate and adaptive tumor immunity. Ralph E. Vatner, et al. Mol Immunol. 2019 Jun;110:13-23. PMC6768428, Fig. 1
Pathway figure: The STING signaling pathway
